EC 1.4.3.4: monoamine oxidase (BRENDA) (part 32 of 32)

Names used (continued):
- monoaminoxidase B; Homo sapiens [Lewitzka 2008]
- semicarbazide-sensitive amine oxidase; Rattus norvegicus [Prevot 2007]
- SSAO; Bos taurus, Ovis aries, Capra hircus, Equus caballus, Camelus bactrianus [Al-Wabel 2008]
- zMAO; Danio rerio [Arslan 2010]

References:
[Lewitzka 2008] Lewitzka, U.; Mueller-Oerlinghausen, B.; Felber, W.; Brunner, J.; Hawellek, B.; Rujescu, D.; Ising, M.; Lauterbach, E.; Broocks, A.; Bondy, B.; Rao, M.L.; Frahnert, C.; Heuser, I.; Hohagen, F.; Maier, W.; Bronisch, T. Is MAO-B activity in platelets associated with the occurrence of suicidality and behavioural personality traits in depressed patients? (2008), Acta Psychiatr. Scand., 117, 41-49.
[Prevot 2007] Prevot, D.; Soltesz, Z.; Abello, V.; Wanecq, E.; Valet, P.; Unzeta, M.; Carpene, C. Prolonged treatment with aminoguanidine strongly inhibits adipocyte semicarbazide-sensitive amine oxidase and slightly reduces fat deposition in obese Zucker rats (2007), Pharmacol. Res., 56, 70-79.
[Al-Wabel 2008] Al-Wabel, N.A. Comparative activities of semicarbazide-sensitive amine oxidase (SSAO) in five domestic species (2008), Pol. J. Vet. Sci., 11, 63-66.
[Arslan 2010] Arslan, B.K.; Edmondson, D.E. Expression of zebrafish (Danio rerio) monoamine oxidase (MAO) in Pichia pastoris: purification and comparison with human MAO A and MAO B (2010), Protein Expr. Purif., 70, 290-297.